MNXR185451: reaction in the MetaNetX namespace

Reaction: Reduced flavin (MNXM728242) + O2 (MNXM735438) + (2S)-naringenin (MNXM738152) = Flavin (MNXM729101) + apigenin (MNXM879) + 2 H2O (WATER)
Not balanced or not checked.
Compounds:
- Reduced flavin (MNXM728242; seedM:cpd21035), C12H11N4O2*, charge 0, SMILES [*]N1C2=CC(C)=C(C)C=C2NC2C(=O)NC(=O)N=C21
- O2 (MNXM735438; chebi:15379), O2, charge 0, SMILES O=O
- (2S)-naringenin (MNXM738152; chebi:17846), C15H12O5, charge 0, SMILES O=C1C[C@@H](C2=CC=C(O)C=C2)OC2=CC(O)=CC(O)=C12
- Flavin (MNXM729101; seedM:cpd11630), C12H9N4O2*, charge 0, SMILES [*]N1C2=CC(C)=C(C)C=C2N=C2C(=O)NC(=O)N=C21
- apigenin (MNXM879; chebi:58470), C15H9O5, charge -1, SMILES O=C1C=C(C2=CC=C(O)C=C2)OC2=C1C(O)=CC([O-])=C2
- H2O (WATER; mnx:WATER), H2O, charge 0, SMILES [H]O[H]

The same reaction in each source database:
- ModelSEED rxn43950: O2 + Naringenin + Reduced flavin = 2 H2O + 2 H+ + Apigenin + Flavin
